Pathway figure: TLR signal transduction pathways
Paper: Toll-like receptors: a family of pattern-recognition receptors in mammals. Myriam A Armant, et al. Genome Biol. 2002;3(8):reviews3011.1-reviews3011.6. PMC139401, F2
Text mining of the figure suggests these Homo sapiens genes: TLR2, TLR4, MYD88, TIRAP, MAL, TRAF6, STAT1, IL1B
Text mining of the figure suggests these Mus musculus genes: Tlr2, Tlr4, Myd88, Tirap, Mal, Traf6, Stat1

Caption: TLR signal transduction pathways. All TLR proteins utilize the adapter protein MyD88 to activate a signaling pathway leading to the activation of MAP kinases and the transcription factor NF-κB in a TRAF-6-dependent manner. These signaling events culminate in expression of the pro-inflammatory cytokines IL-1β and TNF-α. TLR4 uses an additional adapter molecule, called TIRAP or Mal, to induce the expression of IL-6 and IFN-β. Via an autocrine/paracrine mechanism, IFN-β engages the type I IFN receptor (IFNAR), which leads to the activation of the Jak and Tyk kinases. These kinases phosphorylate the transcription factor STAT1 at tyrosine 701 and serine 727, thus allowing STAT1 to translocate to the nucleus. Nuclear STAT1, together with NF-κB, activates the STAT1-dependent genes inducible nitric oxide synthase (iNOS) and IFN-γ-inducible protein (IP-10). The + symbols indicate that the two contributing signal transduction pathways must be triggered concomitantly in order to get gene activation.
